Pathway figure: Unconventional protein secretion (UPS) of CFTR and SARS-CoV-2 spike protein mediated by the retromer complex and SNX27
Paper: VPS26A retromer complex and SNX27 mediate stress-induced Golgi bypass of membrane proteins. Ye Jin Kim, et al. Nat Commun. 2026;17(NA). PMC13230525, F9
Candidate Homo sapiens genes, from OCR of the figure and alias matching: SNX27, VPS26A, VPS29, VPS35

Caption: Wild-type (WT) CFTR follows the conventional ER-to-Golgi trafficking pathway to reach the plasma membrane (gray arrow on the right). In contrast, ∆F508-CFTR, which has folding defects, is typically degraded via the ER-associated degradation (ERAD) pathway and fails to reach the membrane (short gray arrow on the left). However, under conditions that activate UPS, both ∆F508-CFTR and WT-CFTR can bypass the Golgi and are transported directly to the plasma membrane (red arrows). This study demonstrates that the retromer complex and SNX27 are key regulators of the UPS pathway for membrane proteins. SNX27 interacts with CFTR via its PDZ domain and associates with VPS26, thereby facilitating the plasma membrane localization of ∆F508-CFTR. Similarly, the retromer complex and SNX27 mediate the Golgi-bypass trafficking of the SARS-CoV-2 spike protein, contributing to viral secretion (red arrows)
